Relations of Homo sapiens EPM2A in Comparative Toxicogenomics Database, through Pathway Commons
Pathway Commons computed the links between genes from records about chemicals. Many just mean that two genes share a chemical or a treatment in the cited papers.

EPM2A is affected by CGP 52608 [PMID 28238834]; Copper [PMID 31162603]; O-methyleugenol [PMID 32234424]; all-trans-retinoic acid [PMID 33167477]; benzo[a]pyrene [PMID 21632981, 32234424]; butanal [PMID 26079696]; chelator [PMID 31162603]; copper(II) sulfate [PMID 19549813]; cyclosporin A [PMID 25562108]; doxorubicin [PMID 29803840]; paracetamol [PMID 26690555, 30723492]; pentanal [PMID 26079696]; sunitinib [PMID 31533062]; urethane [PMID 28818685]; valproic acid [PMID 23179753, 25979313, 29154799].
EPM2A is in a complex with RORA.